aerobactin biosynthesis

6 reactions in ModelSEED biochemistry, ordered through shared intermediates.

1. L-lysine,NADPH:oxygen oxidoreductase (6-hydroxylating) (rxn00311): NADPH + O2 + L-Lysine => H2O + NADP + N6-Hydroxy-L-lysine. EC 1.14.13.59
2. Acetyl-CoA:N6-hydroxy-L-lysine 6-acetyltransferase (rxn02266): Acetyl-CoA + N6-Hydroxy-L-lysine <=> CoA + N6-Acetyl-N6-hydroxylysine. EC 2.3.1.102
3. citrate:N6-acetyl-N6-hydroxy-L-lysine ligase (rxn23346): H2O + 2 ATP + Citrate + N6-Acetyl-N6-hydroxylysine <=> 2 ADP + 2 Phosphate + 2 H+ + N1-citryl-N6-acetyl-N6-hydroxy-L-lysine. EC 6.3.2.-
4. aerobactin synthase (rxn23347): H2O + 2 ATP + N6-Acetyl-N6-hydroxylysine + N1-citryl-N6-acetyl-N6-hydroxy-L-lysine <=> 2 ADP + 2 Phosphate + 2 H+ + Aerobactin. EC 6.3.2.-; dG'0 -11.4 +/- 0.5 kcal/mol (eQuilibrator)
5. N2-citryl-N6-acetyl-N6-hydroxy-L-lysine:N6-acetyl-N6-hydroxy-L-lysine ligase (AMP-forming) (rxn40000): ATP + N6-Acetyl-N6-hydroxylysine + N1-citryl-N6-acetyl-N6-hydroxy-L-lysine <=> PPi + AMP + H+ + Aerobactin. EC 6.3.2.39; dG'0 -8.6 +/- 0.5 kcal/mol (eQuilibrator)
6. citrate:N6-acetyl-N6-hydroxy-L-lysine ligase (AMP-forming) (rxn39999): ATP + Citrate + N6-Acetyl-N6-hydroxylysine <=> PPi + AMP + H+ + N1-citryl-N6-acetyl-N6-hydroxy-L-lysine. EC 6.3.2.38; dG'0 -8.8 +/- 0.7 kcal/mol (eQuilibrator)

Classes: Siderophore Biosynthesis; Secondary Metabolite Biosynthesis